Kinase: Mapk7 (mitogen-activated protein kinase 7)
Species: Mus musculus
Database: PhosphoSitePlus kinase-substrate dataset
Notation: residue and position, then seven residues on each side, with modifiable residues in lower case

Substrates (4):
- Mapk7 (mitogen-activated protein kinase 7): S760 PQDGQADsASLsAsL (in vivo and in vitro); T723 LPPVFsGtPKGSGAG (in vivo and in vitro); S764 QADsASLsAsLLADW (in vivo and in vitro); S766 DsASLsAsLLADWLE (in vivo and in vitro)
- Mef2d (myocyte enhancer factor 2D): S180 LTDPRLLsPQQPALQ (in vivo and in vitro, human kinase)
- Nfatc4 (nuclear factor of activated T cells, cytoplasmic, calcineurin dependent 4): S170 GGAFFsPsPGSSSLS (in vivo); S168 QGGGAFFsPsPGSSS (in vivo); S170 GGAFFsPsPGSSSLS (in vitro, human kinase); S168 QGGGAFFsPsPGSSS (in vitro, human kinase)
- Smurf2 (SMAD specific E3 ubiquitin protein ligase 2): T249 MSRTHLHtPPDLPEG (in vivo, human kinase)
